Comprehensive overview of SARS-CoV-2-induced endothelial injury and thrombotic complications
COVID-19 and cardiovascular consequences: Is the endothelial dysfunction the hardest challenge?. Serena Del Turco, et al. Thromb Res. 2020 Dec;196:143-151. PMC7451195, F2

A comprehensive overview of SARS-CoV-2-induced endothelial injury and thrombotic complications. SARS-CoV2 infects a number of cell types, including type II alveolar cells, macrophages, T cells and endothelial cells, leading to hyperinflammation, hypoxia, apoptosis and imbalance of renin-angiotensin system. High levels of proinflammatory cytokines/chemokines can directly induce endothelial leak, cause cell apoptosis or also promote systemic inflammation and thrombosis. High levels of Ang-II switch endothelium to a proinflammatory and procoagulant phenotype. The ARDS- induced hypoxia can cause endothelial dysfunction by mitochondrial ROS generation, intracellular acidosis, cell signalling pathway activation, and can increase blood viscosity. Together, a dysregulated immune response, hypercytokinemia, imbalance of RAS, complement activation and hypoxemia induce an exacerbated endothelial dysfunction and thrombosis.

Automatic matches of the figure's words to Mus musculus gene names (unchecked): ras, Ace2, ac, C3
